fibrinolysis pathway

Organism: Homo sapiens
Source: BioCarta (as imported by the Pathway Interaction Database) fibrinolysispathway

Outcomes:
- blood coagulation: activated by: calcium
- blood coagulation: activated by: F XIIIa

Steps (the source gives no order; links and order are inferred where one step's product is used by another):

(1) Complex assembly
Reaction: thrombofort (F2) + Fibrinogen => Thrombin/Fibrin
Takes place in: extracellular region
Inhibited by: antithrombin III (SERPINC1)
Where:
  Fibrinogen = complex of fibrinogen gamma polypeptide (FGG), fibrinogen B beta polypeptide (FGB), fibrinogen A alpha polypeptide (FGA)
  Thrombin/Fibrin = complex of thrombofort (F2), fibrin
Next: step 2, step 3

(2)
Reaction: cellular plasminogen activator (PLAU) => cellular plasminogen activator (PLAU) {active}
Takes place in: extracellular region
Catalysed by: Thrombin/Fibrin
Next: step 8

(3)
Reaction: t-pa (PLAT) => t-pa (PLAT) {active}
Takes place in: extracellular region
Catalysed by: Thrombin/Fibrin
Next: step 4

(4)
Reaction: Plasminogen => plasmin (PLG)
Takes place in: extracellular region
Catalysed by: t-pa (PLAT) {active}
Inhibited by: PAI2 (SERPINB2) | PAI1 (SERPINE1)
Next: step 5, step 12, step 9

(5) Complex assembly
Reaction: Clot => Fibrin E1 [extracellular region]
Catalysed by: plasmin (PLG) [extracellular region]
Inhibited by: alpha-2 antiplasmin [extracellular region]
Where:
  Fibrin E1 = complex of E1 (UBA1), DD
Next: step 6, step 7, step 9

(6)
Reaction: t-pa (PLAT) => t-pa (PLAT) {active}
Takes place in: extracellular region
Catalysed by: Fibrin E1
Next: step 4

(7)
Reaction: cellular plasminogen activator (PLAU) => cellular plasminogen activator (PLAU) {active}
Takes place in: extracellular region
Catalysed by: Fibrin E1
Next: step 8

(8)
Reaction: Plasminogen => plasmin (PLG)
Takes place in: extracellular region
Catalysed by: cellular plasminogen activator (PLAU) {active}
Inhibited by: PAI2 (SERPINB2) | PAI1 (SERPINE1)
Next: step 5, step 12, step 9

(9)
Reaction: Fibrin E1 => Fibrin E2
Takes place in: extracellular region
Catalysed by: plasmin (PLG)
Inhibited by: alpha-2 antiplasmin
Where:
  Fibrin E2 = complex of E2 (UBE2A), DD
Next: step 16, step 12, step 10, step 11

(10)
Reaction: cellular plasminogen activator (PLAU) => cellular plasminogen activator (PLAU) {active}
Takes place in: extracellular region
Catalysed by: Fibrin E2
Next: step 8

(11)
Reaction: t-pa (PLAT) => t-pa (PLAT) {active}
Takes place in: extracellular region
Catalysed by: Fibrin E2
Next: step 4

(12) Complex assembly
Reaction: Fibrin E2 => E + DD
Takes place in: extracellular region
Catalysed by: plasmin (PLG)
Inhibited by: alpha-2 antiplasmin

(13) Complex assembly
Reaction: PAR1 (F2R) + thrombofort (F2) [extracellular region] => Thrombin/Thrombin receptor
Where:
  Thrombin/Thrombin receptor = complex of thrombofort (F2), PAR1 (F2R)
Next: step 14, step 15

(14) Complex assembly
Reaction: F XIII => F XIIIa
Takes place in: extracellular region
Catalysed by: Thrombin/Thrombin receptor
Where:
  F XIII = complex of F XIIIa
Next: blood coagulation

(15)
Reaction: carboxypeptidase u (CPB2) => carboxypeptidase u (CPB2) {active}
Takes place in: extracellular region
Catalysed by: Thrombin/Thrombin receptor
Next: step 16

(16) Complex assembly
Reaction: Fibrin E2 => E + DD
Takes place in: extracellular region
Catalysed by: carboxypeptidase u (CPB2) {active}

Participating genes (14): CPB2, F2, F2R, FGA, FGB, FGG, PLAT, PLAU, PLG, SERPINB2, SERPINC1, SERPINE1, UBA1, UBE2A